MNXR195257: anthraniloyl-CoA anthraniloyltransferase

Reaction: (2-Aminobenzoyl)acetyl-[acyl-carrier protein] (MNXM1137535) + CO2 (MNXM13) + CoA (MNXM727276) = anthraniloyl-CoA (MNXM1182) + Malonyl-[acyl-carrier protein] (MNXM731938)
Not balanced or not checked.
Compounds:
- (2-Aminobenzoyl)acetyl-[acyl-carrier protein] (MNXM1137535; sabiorkM:32338)
- CO2 (MNXM13; chebi:16526), CO2, charge 0, SMILES O=C=O
- CoA (MNXM727276; chebi:57287), C21H32N7O16P3S, charge -4, SMILES CC(C)(COP(=O)([O-])OP(=O)([O-])OC[C@H]1O[C@@H](N2C=NC3=C2N=CN=C3N)[C@H](O)[C@@H]1OP(=O)([O-])[O-])[C@@H](O)C(=O)NCCC(=O)NCCS
- anthraniloyl-CoA (MNXM1182; chebi:57331), C28H37N8O17P3S, charge -4, SMILES CC(C)(COP(=O)([O-])OP(=O)([O-])OC[C@H]1O[C@@H](N2C=NC3=C2N=CN=C3N)[C@H](O)[C@@H]1OP(=O)([O-])[O-])[C@@H](O)C(=O)NCCC(=O)NCCSC(=O)C1=CC=CC=C1N
- Malonyl-[acyl-carrier protein] (MNXM731938; sabiorkM:5446), C3H3O4*, charge 0, SMILES [*]OC(=O)CC(=O)O
EC numbers: 2.3.1.262 (anthraniloyl-CoA anthraniloyltransferase)

The same reaction in each source database:
- SABIO-RK 15892: Malonyl-[acyl-carrier protein] + Anthraniloyl-CoA = Coenzyme A + CO2 + (2-Aminobenzoyl)acetyl-[acyl-carrier protein]
